Organism: Arabidopsis thaliana
Source: PlantGSEA

Genes (78):
- AAC3 (ADP/ATP carrier 3)
- AAH (allantoate amidohydrolase)
- AIRP2 (RING/U-box superfamily protein)
- AP4.3A (protein kinase family protein)
- APL3 (Glucose-1-phosphate adenylyltransferase family protein)
- ASN1 (glutamine-dependent asparagine synthase 1)
- AT1G05340 (cysteine-rich TM module stress tolerance protein)
- AT1G05575 (uncharacterized protein)
- AT1G15670 (Galactose oxidase/kelch repeat superfamily protein)
- AT1G21920 (Histone H3 K4-specific methyltransferase SET7/9 family protein)
- AT1G43910 (P-loop containing nucleoside triphosphate hydrolases superfamily protein)
- AT1G50040 (formin-like protein, putative (DUF1005))
- AT1G61100 (disease resistance protein (TIR class))
- AT1G62510 (Bifunctional inhibitor/lipid-transfer protein/seed storage 2S albumin superfamily protein)
- AT1G68110 (ENTH/ANTH/VHS superfamily protein)
- AT1G69360 (T-box transcription factor, putative (DUF863))
- AT1G72060 (serine-type endopeptidase inhibitor)
- AT1G78410 (VQ motif-containing protein)
- AT1G80130 (Tetratricopeptide repeat (TPR)-like superfamily protein)
- AT2G17740 (Cysteine/Histidine-rich C1 domain family protein)
- AT2G30930 (uncharacterized protein)
- AT2G38870 (Serine protease inhibitor, potato inhibitor I-type family protein)
- AT2G40435 (transcription factor SCREAM-like protein)
- AT2G47440 (Tetratricopeptide repeat (TPR)-like superfamily protein)
- AT3G13672 (TRAF-like superfamily protein)
- AT3G23550 (MATE efflux family protein)
- AT4G01870 (tolB protein-like protein)
- AT4G05590 (pyruvate carrier-like protein)
- AT4G10500 (2-oxoglutarate (2OG) and Fe(II)-dependent oxygenase superfamily protein)
- AT4G15610 (Uncharacterized protein family (UPF0497))
- AT4G22470 (protease inhibitor/seed storage/lipid transfer protein (LTP) family protein)
- AT4G27450 (aluminum induced protein with YGL and LRDR motifs)
- AT4G28085 (uncharacterized protein)
- AT5G16520 (uncharacterized protein)
- AT5G22460 (alpha/beta-Hydrolases superfamily protein)
- AT5G22920 (CHY-type/CTCHY-type/RING-type Zinc finger protein)
- AT5G24870 (RING/U-box superfamily protein)
- AT5G52390 (PAR1 protein)
- ATMG01090
- BGL2 (beta-1,3-glucanase 2)
- BGLU11 (beta glucosidase 11)
- CIPK15 (CBL-interacting protein kinase 15)
- CIPK3 (CBL-interacting protein kinase 3)
- COR47 (cold-regulated 47)
- CRF10 (Integrase-type DNA-binding superfamily protein)
- CRK11 (cysteine-rich RLK (RECEPTOR-like protein kinase) 11)
- CYP710A2 (cytochrome P450, family 710, subfamily A, polypeptide 2)
- DFL1 (Auxin-responsive GH3 family protein)
- DGK1 (diacylglycerol kinase1)
- DYL1 (dormancy-associated protein-like 1)
- EBF2 (EIN3-binding F box protein 2)
- ECT8 (evolutionarily conserved C-terminal region 8)
- ERD5 (Methylenetetrahydrofolate reductase family protein)
- EXO (Phosphate-responsive 1 family protein)
- G3Pp1 (putative glycerol-3-phosphate transporter 1)
- GPT2 (glucose-6-phosphate/phosphate translocator 2)
- HWI1 (Receptor-like protein kinase-related family protein)
- KCS12 (3-ketoacyl-CoA synthase 12)
- MYBR1 (myb domain protein r1)
- NAC2 (NAC domain containing protein 2)
- OMTF3 (S-adenosyl-L-methionine-dependent methyltransferases superfamily protein)
- PA2 (peroxidase 2)
- PAD3 (Cytochrome P450 superfamily protein)
- PGDH (D-3-phosphoglycerate dehydrogenase)
- PHT1;7 (phosphate transporter 1;7)
- PUB9 (plant U-box 9)
- PUM5 (pumilio 5)
- RD20 (Caleosin-related family protein)
- RLP41 (receptor like protein 41)
- RNS1 (ribonuclease 1)
- SAG13 (senescence-associated gene 13)
- SAG21 (senescence-associated gene 21)
- SEN1 (Rhodanese/Cell cycle control phosphatase superfamily protein)
- SPL2
- TCH4 (Xyloglucan endotransglucosylase/hydrolase family protein)
- TPS10 (trehalose phosphate synthase)
- WRKY28 (WRKY DNA-binding protein 28)
- XTH33 (xyloglucan:xyloglucosyl transferase 33)

Up-regulated 24 hours after infiltration of M. persicae saliva and their expression frofile after M. persicae feeding. (Table S1 PubmedID:19558622)

Set: DEVOS_24H_M.PERSICAE-FEEDING_SALIVA-INFILTRATION_UP
Myzus persicae (green peach aphid) feeding on Arabidopsis thaliana induces a defence response, quantified as reduced aphid progeny production, in infested leaves but not in other parts of the plant. Similarly, infiltration of aphid saliva into Arabidopsis leaves causes only a local increase in aphid resistance. Further characterization of the defence-eliciting salivary components indicates that Arabidopsis recognizes a proteinaceous elicitor with a size between 3 and 10 kD. Genetic analysis using well-characterized Arabidopsis mutants shows that saliva-induced resistance against M. persicae is independent of the known defence signalling pathways involving salicylic acid, jasmonate and ethylene. Among 78 Arabidopsis genes that were induced by aphid saliva infiltration, 52 had been identified previously as aphid-induced, but few are responsive to the well-known plant defence signalling molecules salicylic acid and jasmonate. Quantitative PCR analyses confirm expression of saliva-induced genes. In particular, expression of a set of O-methyltransferases, which may be involved in the synthesis of aphid-repellent glucosinolates, was significantly up-regulated by both M. persicae feeding and treatment with aphid saliva. However, this did not correlate with increased production of 4-methoxyindol-3-ylmethylglucosinolate, suggesting that aphid salivary components trigger an Arabidopsis defence response that is independent of this aphid-deterrent glucosinolate
Authors: Liming Lai and Xijin Ge
Collection: Literature
